L-arginine biosynthesis in Acidiphilium cryptum (strain JF-5)

Class: Amino-acid biosynthesis

Sub-pathway: L-arginine from L-ornithine and carbamoyl phosphate
Step 2 of 3: Argininosuccinate synthase, gene argG (Acry_0747), UniProt A5FWI5, EC 6.3.4.5
  L-citrulline + L-aspartate + ATP = 2-(N(omega)-L-arginino)succinate + AMP + diphosphate + H(+) [RHEA:10932]
  Location: Cytoplasm
  Evidence for the pathway: by sequence model
Step 3 of 3: Argininosuccinate lyase, gene argH (Acry_0745), UniProt A5FWI3, EC 4.3.2.1
  2-(N(omega)-L-arginino)succinate = fumarate + L-arginine [RHEA:24020]
  Location: Cytoplasm
  Evidence for the pathway: by sequence model

Sub-pathway: N(2)-acetyl-L-ornithine from L-glutamate
Step 2 of 4: Acetylglutamate kinase, gene argB (Acry_2143), UniProt A5G0G0, EC 2.7.2.8
  N-acetyl-L-glutamate + ATP = N-acetyl-L-glutamyl 5-phosphate + ADP [RHEA:14629]
  Location: Cytoplasm
  Function: Catalyzes the ATP-dependent phosphorylation of N-acetyl-L-glutamate.
  Evidence for the pathway: by sequence model
